SLCO2A1 (Homo sapiens): relations recorded in Comparative Toxicogenomics Database
This database curates links between chemicals and genes. Its gene-to-gene pairs are inferred by rule, often only because both genes are linked to the same chemical, so the cited papers may not show a direct effect.

SLCO2A1 catalyses a step that precedes the step catalysed by SULT1A1 [PMID 17293380, 24947867]; SULT1E1 [PMID 17293380, 24947867]; TYR [PMID 18001220, 24947867]; UGT1A1 [PMID 11442279, 14557274, 24947867]; UGT1A10 [PMID 14557274, 24947867]; UGT1A3 [PMID 15609409, 16738032, 24947867]; UGT1A7 [PMID 14557274, 15502008, 24947867]; UGT1A8 [PMID 14557274, 15502008, 24947867]; UGT1A9 [PMID 14557274, 24947867]; UGT2B15 [PMID 7835232, 24947867].
SLCO2A1 changes the state of ACTB [PMID 21798748, 24947867]; AHR [PMID 10359656, 14644660, 14646185, 15169886, 17869316, 19034627 and 6 more]; ALB [PMID 15884859, 23348005, 24947867]; APOA1 [PMID 24947867, 24963805]; APOB [PMID 12612140, 24947867]; APP [PMID 22115781, 24947867]; AR [PMID 15661808, 20148354, 24947867]; ARHGDIB [PMID 12874837, 24947867]; ATG12 [PMID 24947867, 25293876]; ATG5 [PMID 24947867, 25293876]; ATP5F1A [PMID 21798748, 24947867]; ATP5F1B [PMID 21798748, 24947867]; BAD [PMID 18455702, 24947867]; BAX [PMID 18455702, 21165570, 24947867]; BCL2L1 [PMID 18455702, 24947867]; BID [PMID 16158945, 16794257, 17876056, 18359480, 18377872, 19481559 and 6 more]; BIRC5 [PMID 18377872, 24947867]; CASP10 [PMID 21933852, 24947867]; CASP3 [PMID 12672908, 12874837, 14505808, 14688022, 15583868, 15741050 and 53 more]; CASP7 [PMID 14688022, 18787224, 24947867, 27050144]; CASP8 [PMID 17548900, 18359480, 18455702, 20096292, 21165570, 23727915 and 5 more]; CASP9 [PMID 15876423, 18331776, 18455702, 18787224, 19397994, 20096292 and 11 more]; CBR1 [PMID 24947867, 25526675, 25541467]; CCL2 [PMID 17191019, 20816778, 21371465, 21967610, 24947867, 31672514]; CCNB1 [PMID 19009557, 24947867].
SLCO2A1 changes the state of CCND1 [PMID 22394507, 24947867]; CCNE1 [PMID 12934110, 24947867]; CDK2 [PMID 11322924, 24947867]; CDKN1A [PMID 11322924, 12934110, 24947867]; CDKN1B [PMID 11322924, 24947867]; CEBPB [PMID 21857970, 24947867, 25875015]; COL1A1 [PMID 19814765, 24947867]; CSF2 [PMID 15180920, 18346843, 24947867]; CSNK2A1 [PMID 21798748, 24947867]; CSNK2A3 [PMID 21798748, 24947867]; CSNK2B [PMID 21798748, 24947867]; CTNNB1 [PMID 15670774, 24947867]; CXCL10 [PMID 21756928, 21967610, 24947867, 26066604]; CXCL8 [PMID 15180920, 17588137, 17884996, 18958421, 19135038, 20943792 and 8 more]; CYCS [PMID 18359480, 24947867]; CYP1A1 [PMID 10359656, 14644660, 14646185, 17869316, 19034627, 19286049 and 3 more]; CYP1A2 [PMID 10620351, 24947867]; CYP1B1 [PMID 21053930, 24947867]; EDN1 [PMID 20021702, 24947867]; EIF3F [PMID 21798748, 24947867]; EIF4E [PMID 15611226, 24947867]; EIF4EBP1 [PMID 15611226, 24947867]; EP300 [PMID 20153296, 21857970, 24947867]; ERBB2 [PMID 18655187, 24947867]; ESR1 [PMID 9751507, 11162928, 11502892, 14706564, 15182386, 15937998 and 3 more].
SLCO2A1 changes the state of ESR2 [PMID 9751507, 11502892, 12224631, 14706564, 15182386, 15937998 and 2 more]; FOS [PMID 21857970, 24947867]; GPR35 [PMID 20919992, 21950657, 24947867]; GSDMD [PMID 24947867, 34791735]; HEXB [PMID 24947867, 31672514]; HIF1A [PMID 17973296, 20153296, 24947867]; HSD11B1 [PMID 24947867, 25526675]; HSP90AA1 [PMID 18655187, 21798748, 24947867]; HSPA2 [PMID 21798748, 24947867]; IDO1 [PMID 24947867, 35906875]; IGFBP3 [PMID 16898267, 24947867]; IL13 [PMID 24947867, 31672514]; IL18 [PMID 24947867, 34791735]; IL1B [PMID 17588137, 18946510, 18958421, 19265175, 21447443, 22869926 and 5 more]; IL6 [PMID 15630180, 16426496, 16532021, 17191106, 17433488, 17588137 and 10 more]; IQGAP1 [PMID 24397597, 24947867]; JUN [PMID 10620351, 20148354, 24947867]; JUND [PMID 10620351, 24947867]; KMT2A [PMID 17468513, 24947867]; LYZ [PMID 23355332, 24947867]; MAP1LC3B [PMID 24947867, 28251795]; MAPK1 [PMID 24397597, 24947867]; MAPK3 [PMID 24397597, 24947867]; MET [PMID 24947867, 25971889]; MMP2 [PMID 21867678, 22394507, 22871832, 24001813, 24947867].
SLCO2A1 changes the state of MMP9 [PMID 15135307, 22595400, 24947867]; NFKB1 [PMID 18852136, 21857970, 24947867]; NFYA [PMID 19009557, 24947867]; NOTCH1 [PMID 21498710, 24947867, 25108166]; NQO2 [PMID 15350128, 24947867]; NR1I2 [PMID 24947867, 26238175]; PARP1 [PMID 12168845, 12874837, 14625852, 14688022, 15741050, 17548900 and 29 more]; PDGFB [PMID 9581680, 24947867]; PLAT [PMID 18419748, 24947867]; PON1 [PMID 15169886, 20728021, 24947867]; POTEE [PMID 24947867, 33765217]; PPP3CA [PMID 19880376, 24947867]; PPP3R1 [PMID 19880376, 24947867]; PTGS2 [PMID 21857970, 24947867, 27279714]; PTK2 [PMID 12826665, 14750173, 15538571, 15583868, 16118406, 16158945 and 42 more]; RELA [PMID 18852136, 21857970, 24947867]; RUVBL2 [PMID 21798748, 24947867]; S100A4 [PMID 21924240, 24947867]; SF3B3 [PMID 21798748, 24947867]; SHBG [PMID 24947867, 25349334]; SMAD2 [PMID 15580028, 24947867]; SMAD3 [PMID 15580028, 24947867]; SMAD4 [PMID 15580028, 24947867]; SNCA [PMID 20150427, 24947867]; SP1 [PMID 15661808, 18377872, 18419748, 20148354, 24947867].
SLCO2A1 changes the state of SREBF2 [PMID 20728021, 24947867]; ST13 [PMID 18655187, 24947867]; STAT1 [PMID 16077199, 24947867]; STAT3 [PMID 22394507, 24947867]; TCF4 [PMID 15670774, 24947867]; TGFB1 [PMID 7780149, 8157359, 24947867]; TGM2 [PMID 23117658, 24947867]; TNF [PMID 17588137, 18958421, 19135038, 21447443, 23504962, 24947867 and 4 more]; TP53 [PMID 19424582, 24947867]; TRADD [PMID 16077199, 24947867]; UBA1 [PMID 21798748, 24947867]; VEGFA [PMID 17973296, 19729006, 20153296, 23094058, 24947867]; VHL [PMID 17973296, 24947867]; XBP1 [PMID 19017364, 19428936, 22115781, 24947867].
SLCO2A1 has its expression controlled by ESR2 [PMID 20404318]; TGFB1 [PMID 30165855].
SLCO2A1 is affected by 1,1,1-Trichloro-2-(o-chlorophenyl)-2-(p-chlorophenyl)ethane [PMID 19371625]; 17beta-estradiol [PMID 20404318, 20660070, 23019147, 30165855]; 2,3,7,8-tetrachlorodibenzodioxine [PMID 20106945, 30398377, 34747641]; 4,4'-sulfonyldiphenol [PMID 30951980, 34831106]; 5-aza-2'-deoxycytidine [PMID 23137910]; 5-fluorouracil [PMID 16584549]; Arsenic [PMID 19654921, 36861143]; Nicotine [PMID 23825647]; Resveratrol [PMID 19371625, 23419489]; Rosiglitazone [PMID 25572481]; aflatoxin B1 [PMID 27153756, 30157460, 32234424]; all-trans-retinoic acid [PMID 21934132]; aristolochic acid A [PMID 33212167]; benzo[a]pyrene [PMID 20106945, 22228805, 30157460, 32234424]; bis(2-ethylhexyl) phthalate [PMID 31163220]; bisphenol A [PMID 19371625, 23019147, 32156529, 34585602, 34831106]; bisphenol F [PMID 30951980, 34831106]; boron molecular entity [PMID 30684454]; cyclosporin A [PMID 24907557]; diazinon [PMID 22964155]; diclofenac [PMID 19843975]; ethylparaben [PMID 37690743]; genistein [PMID 19371625, 23019147, 32186404]; indometacin [PMID 19843975]; ketoprofen [PMID 19843975].
SLCO2A1 is affected by lumiracoxib [PMID 19843975]; methotrexate [PMID 17400583]; mifepristone [PMID 22414680]; naproxen [PMID 19843975]; perfluorononanoic acid [PMID 32588087]; perfluorooctane-1-sulfonic acid [PMID 32588087]; perfluorooctanoic acid [PMID 32588087]; phenobarbital [PMID 19084549]; progesterone [PMID 20660070]; rifampicin [PMID 23137910]; sodium arsenite [PMID 29301061, 32844245, 34032870, 36209798]; sulforaphane [PMID 31838189]; sunitinib [PMID 31533062]; triclosan [PMID 30510588]; tungsten molecular entity [PMID 28666766]; tunicamycin [PMID 29453283]; zidovudine [PMID 24292225]; zoledronic acid [PMID 24714768].